Subunit: SPSB1
Organism: Homo sapiens

Complexes listed under this subunit:
SPSB1, PAWR [PDB; PDB:2jk9]